isocytisoside
Rattus norvegicus, Comparative Toxicogenomics Database, MeSH C111464

Interactions in context:
- isocytisoside inhibits the reaction [Acetaminophen results in decreased activity of CAT protein] (PMID 15707775)
- isocytisoside inhibits the reaction [Acetaminophen results in decreased activity of GPX1 protein] (PMID 15707775)
- isocytisoside inhibits the reaction [Acetaminophen results in decreased activity of GSR protein] (PMID 15707775)
